Organism: Mus musculus

Ligands in cell-cell communication lists:
1. Apob (Apolipoprotein B-100): listed by OmniPath ligrecextra; PMID 18948618
2. B1ASC1: listed by OmniPath ligrecextra; stimulation; PMID 18400942, 16543246, 17804805, 17976036
3. Ccn2 (CCN family member 2): listed by OmniPath ligrecextra; stimulation; PMID 15105373, 18528331
4. Dkk1 (Dickkopf-related protein 1): listed by OmniPath ligrecextra; stimulation; PMID 11357136, 19339249, 29925589, 21984209, 12527209, 11448771, 21071413, 22000856, 33961781, 11516963, 27524201, 21944579, 28052259, 18988627, 23331499
5. Dkk2 (Dickkopf-related protein 2): listed by OmniPath ligrecextra; PMID 11742004, 11357136, 29925589, 21944579, 12527209, 33961781
6. Igfbp4 (Insulin-like growth factor-binding protein 4): listed by OmniPath ligrecextra; PMID 18528331
7. Rspo3 (R-spondin-3): listed by OmniPath ligrecextra; PMID 16543246, 17976036
8. Sost (Sclerostin): listed by OmniPath ligrecextra; stimulation; PMID 15908424, 21944579, 33097721, 15778503, 22696217, 33961781
9. Sostdc1 (Sclerostin domain-containing protein 1): listed by OmniPath ligrecextra; PMID 21944579, 20724449, 12900447
10. Wnt1 (Proto-oncogene Wnt-1): listed by OmniPath ligrecextra; stimulation; PMID 11029007, 11448771, 21071413, 10557084, 29444668, 18988627, 21078818, 23331499
11. Wnt2 (Protein Wnt-2): listed by OmniPath ligrecextra; stimulation; PMID 32196115, 15578921, 20713706, 23209147
12. Wnt3 (Proto-oncogene Wnt-3): listed by OmniPath ligrecextra; stimulation; PMID 18528331, 15578921
13. Wnt3a (Protein Wnt-3a): listed by OmniPath ligrecextra; stimulation; PMID 19339249, 14739301, 12897152, 19910923, 33961781, 21944579, 22491013, 16890161, 22726442, 25336320, 20093360, 18772438, 24265322, 21078818, 23400998, 15578921
14. Wnt7a (Protein Wnt-7a): listed by OmniPath ligrecextra; stimulation; PMID 12857724, 15578921

Receptor: A0A0N4SUL9